# 3-Oxo-5beta-cholanate
KEGG compound C03070
Also called: 3-Oxo-5beta-cholan-24-oate

[Properties]
- Formula: C24H38O3
- Exact mass: 374.2821
- Mol weight: 374.56

[Reactions]
- Lithocholic acid + NAD+ <=> 3-Oxo-5beta-cholanate + NADH + H+ (R04139, EC 1.1.1.52)
- Isolithocholate + NAD+ <=> 3-Oxo-5beta-cholanate + NADH + H+ (R11144, EC 1.1.1.391)
- Lithocholic acid + NADP+ <=> 3-Oxo-5beta-cholanate + NADPH + H+ (R11145, EC 1.1.1.392)
- Isolithocholate + NADP+ <=> 3-Oxo-5beta-cholanate + NADPH + H+ (R11146, EC 1.1.1.393)

[Classification]
- Compounds with biological roles > Steroids > 24-Carbon atoms > Cholane derivatives
- Lipids > ST  Sterol lipids > ST04 Bile acids and derivatives > ST0401 C24 bile acids, alcohols, and derivatives

[Cross-references]
- CAS: 1553-56-6
- PubChem: 5970
- ChEBI: 17639
- LIPIDMAPS: LMST04010127
- PDB-CCD: 3KL[PDBj]
- J-GLOBAL: J39.835G
